Biosynthesis of aerobactin in Grimontia hollisae

Organism: Grimontia hollisae (NCBI taxon 673)
Biosynthetic class: other
Locus: AB199785.1
Annotation: completeness unknown, quality questionable.

Compounds
aerobactin: C22H36N4O13, 564.2279 Da; SMILES CC(=O)N(CCCC[C@@H](C(=O)O)NC(=O)CC(CC(=O)N[C@@H](CCCCN(C(=O)C)O)C(=O)O)(C(=O)O)O)O; bioactivity: siderophore; database ids pubchem:123762

Genes, in cluster order
BAE15998.1 (402 aa, - strand): hypothetical protein
hatC (BAE15999.1; 255 aa, + strand): ATP-binding protein. predicted role: transport
hatD (BAE16000.1; 299 aa, + strand): periplasmic binding protein. predicted role: transport
hatB (BAE16001.1; 663 aa, + strand): membrane permease. predicted role: transport
iucA (BAE16002.1; 610 aa, + strand): aerobactin synthetase. predicted role: biosynthetic; domains IucA_IucC
iucB (BAE16003.1; 312 aa, + strand): N6-hydroxylysine acetyltransferase. predicted role: biosynthetic, additional
iucC (BAE16004.1; 586 aa, + strand): aerobactin synthetase. predicted role: biosynthetic; domains IucA_IucC
iucD (BAE16005.1; 436 aa, + strand): lysine N6-monooxygenase. predicted role: biosynthetic, additional
iutA (BAE16006.1; 744 aa, + strand): ferric aerobactin receptor. predicted role: transport

References: PMID 16809025